Reaction: alpha-D-glucose 6-phosphate (MNXM1105855) + Beta-D-fructose (MNXM729618) = sucrose 6(F)-phosphate (MNXM725918) + H2O (WATER)
Not balanced or not checked.
Compounds:
- alpha-D-glucose 6-phosphate (MNXM1105855; chebi:58225), C6H11O9P, charge -2, SMILES O=P([O-])([O-])OC[C@H]1O[C@H](O)[C@H](O)[C@@H](O)[C@@H]1O
- Beta-D-fructose (MNXM729618; biggM:fru_B)
- sucrose 6(F)-phosphate (MNXM725918; chebi:57723), C12H21O14P, charge -2, SMILES O=P([O-])([O-])OC[C@H]1O[C@@](CO)(O[C@H]2O[C@H](CO)[C@@H](O)[C@H](O)[C@H]2O)[C@@H](O)[C@@H]1O
- H2O (WATER; mnx:WATER), H2O, charge 0, SMILES [H]O[H]

The same reaction in each source database:
- BiGG: Beta-D-fructose + Alpha-D-glucose 6 phosphate = H2O H2O + Sucrose 6-phosphate

Names: Beta-fructofuranosidase; beta-fructofuranosidase
EC numbers: 3.2.1.26 (beta-fructofuranosidase)
Source identifiers: BiGG BFFS
MetaNetX MNXR153099
